# Viral replication
KEGG reference pathway map03240
Class: Genetic Information Processing > Information processing in viruses

Orthologs on the map:
  Enterovirus RNA-directed RNA polymerase (K00985) [EC 2.7.7.48]
  Enterovirus protein 2C (K01516) [EC 3.6.1.15]
  Straboviridae DNA polymerase (gp43, K18942) [EC 2.7.7.7]
  Straboviridae DNA polymerase processivity component (gp45, K18943)
  Straboviridae sliding clamp loader (gp44, K18944)
  Straboviridae sliding clamp loader (gp62, K18945)
  Straboviridae single-stranded DNA-binding protein (gp32, ssb, K18946)
  Straboviridae DNA replication helicase (gp41, K18947) [EC 5.6.2.3]
  Straboviridae DNA primase (gp61, K18948) [EC 2.7.7.-]
  Straboviridae DNA helicase loader (gp59, K18949)
  Herpesviridae DNA polymerase catalytic subunit (UL30, UL54, K18964) [EC 2.7.7.7]
  Morbillivirus RNA-directed RNA polymerase L (L, K19376) [EC 2.7.7.48, 3.6.1.-, 2.7.7.88, 2.1.1.375]
  Morbillivirus phosphoprotein (P, P/V/C, K19377)
  Morbillivirus nucleoprotein (N, K19380)
  Influenza virus polymerase basic protein 2 (PB2, K19388)
  Influenza virus RNA-directed RNA polymerase catalytic subunit (PB1, K19389) [EC 2.7.7.48]
  Influenza virus polymerase acidic protein (PA, K19390)
  Influenza virus nucleoprotein (NP, K19391)
  Simplexvirus major DNA-binding protein (ICP8, DBP, K19442)
  Hepadnaviridae DNA polymerase / reverse transcriptase / ribonuclease H (P, K21037) [EC 2.7.7.7, 2.7.7.49, 3.1.26.4]
  Poxviridae RNA polymerase-associated transcription-specificity factor (RAP94, K21080)
  Poxviridae DNA-directed RNA polymerase 18 kDa subunit (RPO18, K21081) [EC 2.7.7.6]
  Poxviridae DNA polymerase processivity factor component (A20R, K21082)
  Autographiviridae DNA-directed DNA polymerase (gp5, K21238) [EC 2.7.7.7]
  Autographiviridae RNA polymerase (K21313) [EC 2.7.7.6]
  Lyssavirus RNA-directed RNA polymerase L (L, K21316) [EC 2.7.7.48, 3.6.1.-, 2.7.7.88, 2.1.1.375]
  Autographiviridae DNA primase/helicase (gp4, K21502) [EC 2.7.7.-, 5.6.2.3]
  Poxviridae transcript termination protein (A18R, K21519) [EC 5.6.2.4]
  Adenoviridae DNA polymerase (POL, K21923) [EC 2.7.7.7]
  HIV virus protein R (vpr, K22202)
  Hepatitis C virus serine protease / helicase NS3 (NS3, K22273) [EC 3.4.21.98, 3.6.1.15, 5.6.2.6]
  Hepatitis C virus non-structural protein 4A (NS4A, K22274)
  Hepatitis C virus non-structural protein 5A (NS5A, K22275)
  Hepatitis C virus RNA-dependent RNA polymerase (NS5B, K22472) [EC 2.7.7.48]
  Hepatitis C virus non-structural protein 2 (NS2, K22497) [EC 3.4.22.-]
  Hepatitis C virus non-structural protein 4B (NS4B, K22498)
  Rotavirus core capsid protein VP2 (VP2, K24598)
  HIV-1 reverse transcriptase / ribonuclease H (RT, K24802) [EC 2.7.7.49, 2.7.7.7, 3.1.26.13]
  HIV-1 integrase (IN, K24803)
  SARS coronavirus non-structural protein 3 (nsp3, K25013) [EC 3.4.19.12]
  SARS coronavirus non-structural protein 4 (nsp4, K25014)
  SARS coronavirus non-structural protein 6 (nsp6, K25016)
  SARS coronavirus non-structural protein 7 (nsp7, K25017)
  SARS coronavirus non-structural protein 8 (nsp8, K25018)
  SARS coronavirus non-structural protein 9 (nsp9, K25019)
  SARS coronavirus non-structural protein 10 (nsp10, K25020)
  Coronaviridae RNA-directed RNA polymerase (nsp12, K25021) [EC 2.7.7.48]
  SARS coronavirus helicase (nsp13, K25022) [EC 5.6.2.5]
  SARS coronavirus proofreading exoribonuclease (nsp14, K25023) [EC 3.1.13.-]
  SARS coronavirus 2'-O-methyltransferase (nsp16, K25025) [EC 2.1.1.-]
  HTLV-1 reverse transcriptase / ribonuclease H (RT, K25055) [EC 2.7.7.49, 2.7.7.7, 3.1.26.4]
  HTLV-1 integrase (IN, K25056)
  Simplexvirus DNA primase (UL52, K25235) [EC 2.7.7.-]
  Simplexvirus DNA helicase/primase complex-associated protein (UL8, K25236)
  Simplexvirus DNA replication helicase (UL5, HELI, K25237) [EC 5.6.2.3]
  Simplexvirus DNA polymerase processivity factor (UL42, K25238)
  Cytomegalovirus DNA primase (UL70, K25239) [EC 2.7.7.-]
  Cytomegalovirus DNA helicase/primase complex-associated protein (UL102, K25240)
  Cytomegalovirus DNA replication helicase (UL105, HELI, K25241) [EC 5.6.2.-]
  Cytomegalovirus DNA polymerase processivity factor (UL44, K25242)
  Cytomegalovirus major DNA-binding protein (UL57, DBP, K25243)
  Lymphocryptovirus DNA primase (BSLF1, K25244) [EC 2.7.7.-]
  Lymphocryptovirus DNA helicase/primase complex-associated protein (BBLF2/3, K25245)
  Lymphocryptovirus DNA replication helicase (BBLF4, HELI, K25246) [EC 5.6.2.-]
  Lymphocryptovirus DNA polymerase processivity factor (BMRF1, K25247)
  Lymphocryptovirus major DNA-binding protein (BALF2, DBP, K25248)
  Roseolovirus DNA primase (U43, K25249) [EC 2.7.7.-]
  Roseolovirus DNA helicase/primase complex-associated protein (U74, K25250)
  Roseolovirus DNA replication helicase (U77, HELI, K25251) [EC 5.6.2.-]
  Roseolovirus DNA polymerase processivity factor (U27, K25252)
  Roseolovirus major DNA-binding protein (U41, DBP, K25253)
  Mastadenovirus DNA-binding protein (DBP, K25256)
  Mastadenovirus E1A protein (K25257)
  Mastadenovirus E1B protein (K25258)
  Mastadenovirus E4 protein (K25259)
  Poxviridae uracil-DNA glycosylase (UNG, K25266) [EC 3.2.2.27]
  Poxviridae primase D5 (D5R, K25267)
  Poxviridae DNA polymerase (POL, K25268) [EC 2.7.7.7, 3.1.11.-]
  Poxviridae ssDNA-binding phosphoprotein (I3L, K25269)
  Poxviridae late transcription elongation factor H5 (H5, K25270)
  Poxviridae DNA-directed RNA polymerase 147 kDa subunit (RPO147, K25273) [EC 2.7.7.6]
  Poxviridae DNA-directed RNA polymerase 133 kDa subunit (RPO132, K25274) [EC 2.7.7.6]
  Poxviridae DNA-directed RNA polymerase 30 kDa subunit (RPO30, K25275) [EC 2.7.7.6]
  Poxviridae DNA-directed RNA polymerase 35 kDa subunit (RPO35, K25276) [EC 2.7.7.6]
  Poxviridae DNA-directed RNA polymerase 22 kDa subunit (RPO22, K25277) [EC 2.7.7.6]
  Poxviridae DNA-directed RNA polymerase 7 kDa subunit (RPO7, K25278) [EC 2.7.7.6]
  Poxviridae DNA-directed RNA polymerase 19 kDa subunit (RPO19, K25279) [EC 2.7.7.6]
  Autographiviridae single-stranded DNA-binding protein (gp2.5, ssb, K25280)
  Enterovirus protease 2A (K25293) [EC 3.4.22.29]
  Enterovirus protein 2B (K25294)
  Enterovirus protein 3AB (K25295)
  Enterovirus protein 3A (K25296)
  Enterovirus viral protein genome-linked (K25297)
  Enterovirus protein 3CD (K25298)
  Enterovirus protease 3C (K25299) [EC 3.4.22.28]
  Mammarenavirus nucleoprotein (N, K25301) [EC 3.1.13.-]
  Mammarenavirus RNA-directed RNA polymerase L (L, K25303) [EC 2.7.7.48, 3.1.-.-]
  Rotavirus RNA-directed RNA polymerase (VP1, K25309) [EC 2.7.7.48]
  Rotavirus protein VP3 (VP3, K25310) [EC 3.1.4.-, 2.7.7.50, 2.1.1.56]
  Coltivirus RNA-directed RNA polymerase (VP1, K25311) [EC 2.7.7.48]
  Coltivirus RNA methyltransferase VP2 (VP2, K25312) [EC 2.1.1.-]
  Coltivirus protein VP3 (VP3, K25313)
  Norovirus protein p48 (NS1_2, K25320)
  Norovirus protein p22 (NS4, K25321)
  Norovirus viral genome-linked protein (NS5, K25322)
  Norovirus RNA-directed RNA polymerase (NS7, K25323) [EC 2.7.7.48]
  Norovirus NTPase (NS3, K25324) [EC 3.6.1.15]
  Norovirus 3C-like protease (NS6, K25325) [EC 3.4.22.66]
  Flavivirus non-structural protein 4B (NS4B, K25326)
  Flavivirus non-structural protein 1 (NS1, K25327)
  Flavivirus serine protease NS3 catalytic subunit (NS3, K25328) [EC 3.4.21.91, 3.6.1.15, 5.6.2.6]
  Flavivirus serine protease subunit NS2B (NS2B, K25329)
  Flavivirus non-structural protein 4A (NS4A, K25330)
  Flavivirus non-structural protein 2A (NS2A, K25331)
  Flavivirus RNA-directed RNA polymerase NS5 (NS5, K25332) [EC 2.1.1.56., 2.1.1.57, 2.7.7.48]
  Ebolavirus RNA-directed RNA polymerase L (L, K25333) [EC 2.7.7.48, 2.7.7.88, 3.6.1.-, 2.1.1.-]
  Ebolavirus polymerase cofactor VP35 (VP35, K25334)
  Ebolavirus nucleoprotein (NP, K25335)
  Marburgvirus RNA-directed RNA polymerase L (L, K25336) [EC 2.7.7.48, 2.7.7.88, 3.6.1.-, 2.1.1.-]
  Marburgvirus polymerase cofactor VP35 (VP35, K25337)
  Marburgvirus nucleoprotein (NP, K25338)
  Respirovirus phosphoprotein (P, K25339)
  Respirovirus nucleoprotein (N, K25340)
  Lyssavirus phosphoprotein (P, K25341)
  Lyssavirus nucleoprotein (N, K25342)
  Peribunyaviridae RNA-directed RNA polymerase L (L, K25345) [EC 2.7.7.48, 3.1.-.-]
  Orthobunyavirus nucleoprotein (N, K25346)
  Orthonairovirus RNA-dependent RNA polymerase L (L, K25347) [EC 2.7.7.48, 3.4.19.12]
  Orthonairovirus nucleoprotein (N, K25348)
  Respirovirus RNA-directed RNA polymerase L (L, K25521) [EC 2.7.7.48, 3.6.1.-, 2.7.7.88, 2.1.1.375]

References:
  Koonin EV et al. Global Organization and Proposed Megataxonomy of the Virus World. Microbiol Mol Biol Rev 84:e00061-19 (2020) doi:10.1128/MMBR.00061-19
  Hartenian E et al. The molecular virology of coronaviruses. J Biol Chem 295:12910-12934 (2020) doi:10.1074/jbc.REV120.013930
  Muylaert I et al. Replication and recombination of herpes simplex virus DNA. J Biol Chem 286:15619-24 (2011) doi:10.1074/jbc.R111.233981
  Charman M et al. Viral and cellular interactions during adenovirus DNA replication. FEBS Lett 593:3531-3550 (2019) doi:10.1002/1873-3468.13695
  Grimm C et al. Structural Basis of Poxvirus Transcription: Vaccinia RNA Polymerase Complexes. Cell 179:1537-1550.e19 (2019) doi:10.1016/j.cell.2019.11.024
  Noble E et al. Coordinated DNA Replication by the Bacteriophage T4 Replisome. Viruses 7:3186-200 (2015) doi:10.3390/v7062766
  Zhang H et al. Binding Affinities among DNA Helicase-Primase, DNA Polymerase, and Replication Intermediates in the Replisome of Bacteriophage T7. J Biol Chem 291:1472-80 (2016) doi:10.1074/jbc.M115.698233
  Suzuki H. Rotavirus Replication: Gaps of Knowledge on Virus Entry and Morphogenesis. Tohoku J Exp Med 248:285-296 (2019) doi:10.1620/tjem.248.285
  Attoui H et al. Coltiviruses and seadornaviruses in North America, Europe, and Asia. Emerg Infect Dis 11:1673-9 (2005) doi:10.3201/eid1111.050868
  Baggen J et al. The life cycle of non-polio enteroviruses and how to target it. Nat Rev Microbiol 16:368-381 (2018) doi:10.1038/s41579-018-0005-4
  Klema VJ et al. Flaviviral Replication Complex: Coordination between RNA Synthesis and 5'-RNA Capping. Viruses 7:4640-56 (2015) doi:10.3390/v7082837
  Strauss JH and Strauss EG. The alphaviruses: gene expression, replication, and evolution. Microbiol Rev 58:491-562 (1994) PMID:7968923
  Biedenkopf N et al. Phosphorylation of Ebola virus VP30 influences the composition of the viral nucleocapsid complex: impact on viral transcription and replication. J Biol Chem 288:11165-74 (2013) doi:10.1074/jbc.M113.461285
  Jiang Y et al. Host-Pathogen Interactions in Measles Virus Replication and Anti-Viral Immunity. Viruses 8:308 (2016) doi:10.3390/v8110308
  Horwitz JA et al. Structure of a rabies virus polymerase complex from electron cryo-microscopy. Proc Natl Acad Sci U S A 117:2099-2107 (2020) doi:10.1073/pnas.1918809117
  Stevaert A and Naesens L. The Influenza Virus Polymerase Complex: An Update on Its Structure, Functions, and Significance for Antiviral Drug Design. Med Res Rev 36:1127-1173 (2016) doi:10.1002/med.21401
  Loureiro ME et al. Virus(-)Host Interactions Involved in Lassa Virus Entry and Genome Replication. Pathogens 8:17 (2019) doi:10.3390/pathogens8010017
  Te Velthuis AJW et al. Structural insights into RNA polymerases of negative-sense RNA viruses. Nat Rev Microbiol 19:303-318 (2021) doi:10.1038/s41579-020-00501-8
  Engelman A and Cherepanov P. The structural biology of HIV-1: mechanistic and therapeutic insights. Nat Rev Microbiol 10:279-90 (2012) doi:10.1038/nrmicro2747
  Martin JL et al. Molecular Studies of HTLV-1 Replication: An Update. Viruses 8:31 (2016) doi:10.3390/v8020031
  Doo E and Liang TJ. Molecular anatomy and pathophysiologic implications of drug resistance in hepatitis B virus infection. Gastroenterology 120:1000-8 (2001) doi:10.1053/gast.2001.22454
  Wang L et al. Cutting into the Substrate Dominance: Pharmacophore and Structure-Based Approaches toward Inhibiting Human Immunodeficiency Virus Reverse Transcriptase-Associated Ribonuclease H. Acc Chem Res 53:218-230 (2020) doi:10.1021/acs.accounts.9b00450
  PubMed ids linked to this entry: 11231955, 16318717, 21362621, 22421880, 23493393, 26102578, 26287232, 26620561, 26828513, 27569399, 27854326, 29626210, 30699976, 31447474, 7968923, 31764999, 31835032, 31880912, 31953264, 32132243, 32661197, 33495561
